Methane metabolism in Saccharomyces cerevisiae S288C
Subsystem of OptFlux repository model iTO977, a genome-scale metabolic model of Saccharomyces cerevisiae S288C. It holds 1 reaction and 3 genes.

1. Formate dehydrogenase 1, EC 1.2.1.2
   NAD(+)_C21H27N7O14P2 + formate_CH2O2 → NADH_C21H29N7O14P2 + CO2_CO2  (cytoplasm)
   Genes: (FDH1 or FDH2) or YPL276W

Genes: FDH1, FDH2, YPL276W